Regulon: Glycine regulon
Species: Streptococcus agalactiae 2603V/R
Database: RegPrecise 3
Biological process: Glycine metabolism
Effector: Glycine
Regulator family: RF00504
Regulog: Glycine - Streptococcaceae
Regulator type: RNA regulatory element
Size: 1 genes in 1 operons
Method: comparative genomics reconstruction; positions are relative to the first gene's start codon

Regulated operons:
Operon glyP
  Element: GACGTCATTCAGGAG... at -368 (score 30.9); GACGGACTTCTGGAG... at -288 (score 66.8)
  glyP (SAG1145): Sodium/glycine symporter GlyP
